MNXR140506: reaction in the MetaNetX namespace

Reaction: alpha-D-ribofuranose 5-phosphate = aldehydo-D-ribose 5-phosphate + 2 H(+)
Mass and charge balanced.

The same reaction in each source database:
- MetaCyc RXN-14997: alpha-D-ribose 5-phosphate => aldehydo-D-ribose 5-phosphate
